Relations of Homo sapiens FAHD2A in Comparative Toxicogenomics Database, through Pathway Commons
Gene-to-gene relations here were derived automatically, often by joining two papers through a shared chemical. They need not mean that one gene acts on the other.

FAHD2A has its expression controlled by PPARA [PMID 19710929].
FAHD2A is affected by Arsenic Trioxide [PMID 25258189]; acrylamide [PMID 32763439]; aflatoxin B1 [PMID 19770486, 20106945, 27153756]; all-trans-retinoic acid [PMID 33167477]; benzo[a]pyrene [PMID 27901495]; bisphenol A [PMID 33376534]; cobalt dichloride [PMID 19376846, 24386269]; cocaine [PMID 19393250]; cyclosporin A [PMID 19770486, 20106945, 25562108]; hydroquinone [PMID 31256213]; ivermectin [PMID 32959892]; leflunomide [PMID 28988120]; nickel atom [PMID 25583101]; nickel sulfate [PMID 22714537]; perfluorooctanoic acid [PMID 26879310]; pirinixic acid [PMID 19710929]; quercitrin [PMID 25193878]; sodium arsenite [PMID 22714537]; trichostatin A [PMID 28542535]; valproic acid [PMID 23179753, 25979313, 29154799].